Candidate Homo sapiens genes, from OCR of the figure and alias matching: GP2, GP5, SRC, EGFR

Caption: Scheme summarizing the inhibitory effect of baicalein on PRRSV infection. The underlying antiviral mechanisms of baicalein including binding to PRRSV structural protein to directly kill the virus, inhibiting EGFR-PI3K-AKT pathway to block PRRSV entry, and boosting host immunity to inhibit PRRSV infection. The figure was generated by BioRender with authorised consent for publication
Paper: Baicalein inhibits PRRSV through direct binding, targeting EGFR, and enhancing immune response. Jing Wu, et al. Vet Res. 2025 Jan 20;56(NA). PMC11748510, F10
Pathway figure: Scheme summarizing the inhibitory effect of baicalein on PRRSV infection
